Ortholog: ribosomal protein S6 kinase alpha-4
KEGG ortholog K16510
Symbol: RPS6KA4, MSK2
EC: 2.7.11.1

## Pathways
  MAPK signaling pathway (map04010)
  TNF signaling pathway (map04668)

## Functional classification
  KEGG Orthology (KO) > Brite Hierarchies > Protein families: metabolism > Protein kinases
  Enzymes > 2. Transferases > 2.7  Transferring phosphorus-containing groups > 2.7.11  Protein-serine/threonine kinases > 2.7.11.1  non-specific serine/threonine protein kinase
  Protein kinases > Serine/threonine kinases: AGC group > RSK family [OT]

## Genes in model organisms
  Homo sapiens (human): RPS6KA4
  Mus musculus (house mouse): Rps6ka4
  Rattus norvegicus (rat): Rps6ka4
  Danio rerio (zebrafish): rps6ka4

## Cross-references
  GO: 0004711

## References
  Soloaga A et al. MSK2 and MSK1 mediate the mitogen- and stress-induced phosphorylation of histone H3 and HMG-14. EMBO J 22:2788-97 (2003) doi:10.1093/emboj/cdg273
